Organisms with evidence: Coreopsis grandiflora, Antirrhinum majus
Source: PlantCyc 17.0

Reactions in order:
1. UDP-α-D-glucose + 2',3,4,4',6'-pentahydroxychalcone => H+ + 2',3,4,4',6'-pentahydroxychalcone 4'-O-β-D-glucoside + UDP (EC 2.4.1.286)
   enzyme: chalcone 4'-O-glucosyltransferase [Antirrhinum majus], encoded by 4'CGT; evidence: PMID 16832053. Note: The enzyme catalyzing the 4'-O-glucosylation of tetra- and pentahydroxychalcones involved in the biosynthetic route towards aurones has been identified and isolated from Antirrhinum majus. The recombinant protein, chalcone 4'-glucosyltransferase (4'CGT) expressed in E. coli was able to 4'-glucosylate both naringenin chalcone (tetrahydroxy) and 2',4',6',3,4-pentahydroxychalcone which are better precursor for the formation of aureusidin 6-O-glucoside and bracteatin 6-O-glucoside, respectively than their corresponding aglycones. Moreover, the molecular function of the enzyme was demonstrated in transgenic Torenia hybrida plants by changing their usual blue flower color to a bright yellow color when both the chalcone 4'-glucosyltransferase and aureusidin synthase from Antirrhinum majus were expressed in Torenia and its anthocyanin production was simultaneously downregulated by RNA interference.
2. 2',3,4,4',6'-pentahydroxychalcone 4'-O-β-D-glucoside + dioxygen => bracteatin 6-O-glucoside + H2O (EC 1.21.3.6)
   enzyme: aureusidin synthase [Antirrhinum majus], encoded by AmAS1; evidence: PMID 11073455
3. UDP-α-D-glucose + naringenin chalcone => H+ + 2',4,4',6'-tetrahydroxychalcone 4'-O-β-D-glucoside + UDP (EC 2.4.1.286)
   enzyme: chalcone 4'-O-glucosyltransferase [Antirrhinum majus], encoded by 4'CGT; evidence: PMID 16832053. Note: The enzyme catalyzing the 4'-O-glucosylation of tetra- and pentahydroxychalcones involved in the biosynthetic route towards aurones has been identified and isolated from Antirrhinum majus. The recombinant protein, chalcone 4'-glucosyltransferase (4'CGT) expressed in E. coli was able to 4'-glucosylate both naringenin chalcone (tetrahydroxy) and 2',4',6',3,4-pentahydroxychalcone which are better precursor for the formation of aureusidin 6-O-glucoside and bracteatin 6-O-glucoside, respectively than their corresponding aglycones. Moreover, the molecular function of the enzyme was demonstrated in transgenic Torenia hybrida plants by changing their usual blue flower color to a bright yellow color when both the chalcone 4'-glucosyltransferase and aureusidin synthase from Antirrhinum majus were expressed in Torenia and its anthocyanin production was simultaneously downregulated by RNA interference.
4. 2',4,4',6'-tetrahydroxychalcone 4'-O-β-D-glucoside + dioxygen => aureusidin 6-O-glucoside + H2O (EC 1.21.3.6)
   enzyme: aureusidin synthase [Antirrhinum majus], encoded by AmAS1; evidence: PMID 11073455
   enzyme: aureusidin synthase [Antirrhinum majus], encoded by AmAS1; activated by hydrogen peroxide; inhibited by N-phenylthiourea (competitive); evidence: PMID 11073455
5. UDP-α-D-glucose + butein => H+ + butein 4'-β-D-glucoside + UDP (EC 2.4.1)
   enzyme: 6'-deoxychalcone 4'-glucosyltransferase [Dahlia variabilis], gene not recorded; inhibited by Cu2+, Zn2+, N-ethylmaleimide (allosteric), p-hydroxymercuribenzoate
   enzyme: 6'-deoxychalcone 4'-glucosyltransferase [Coreopsis grandiflora], gene not recorded; inhibited by Zn2+, Cu2+, p-hydroxymercuribenzoate, N-ethylmaleimide
6. butein 4'-β-D-glucoside + dioxygen + a reduced two electron carrier => sulfuretin 6-glucoside + H2O + an oxidized electron carrier (EC 1.21.3.6)
   enzyme: aureusidin synthase [Antirrhinum majus], encoded by AmAS1; evidence: PMID 11073455
7. butein 4'-β-D-glucoside + dioxygen => aureusidin 6-O-glucoside + H2O (EC 1.21.3.6)
   enzyme: aureusidin synthase [Antirrhinum majus], encoded by AmAS1; evidence: PMID 11073455
   follows step 5
8. 2',3,4,4',6'-pentahydroxychalcone 4'-O-β-D-glucoside + dioxygen => aureusidin 6-O-glucoside + H2O (EC 1.21.3.6)
   enzyme: aureusidin synthase [Antirrhinum majus], encoded by AmAS1; evidence: PMID 11073455
   follows step 1
9. UDP-α-D-glucose + sulfuretin => H+ + sulfuretin 6-glucoside + UDP (EC 2.4.1)
   enzyme: 6'-deoxychalcone 4'-glucosyltransferase [Coreopsis grandiflora], gene not recorded; inhibited by Zn2+, N-ethylmaleimide, Cu2+, p-hydroxymercuribenzoate

Genes (2): 4'CGT, AmAS1

This is the pathway aurone biosynthesis

Identifier: PWY-1901
Pathway class: Aurone Biosynthesis
Linked pathways: butein -> 6'-deoxychalcone metabolism; 2',4,4',6'-tetrahydroxychalcone -> flavonoid biosynthesis
Expected taxonomic range: Asteraceae
References: PMID 11668535, 11073455, 11164594, 16367960, 16832053

Summary:
Aurones are plant flavonoids that provide yellow color to the flowers of some popular ornamental plants. Their structures lack the typical flavonoid skeleton, but they are biosynthetically directly derived from chalcones, the pivotal precursor of all flavonoids. [PMID 11668535] The higher efficiency in forming the 6-glucosides of aurones compared to their corresponding aglycones suggested a possibility that the chalcone-4-glucosides may be the real substrate for aurone biosynthesis in the flower. [PMID 11164594]. That has been demonstrated in Antirrhinum majus by isolating a chalcone 4'-O-glucosyltransferase that catalyzes the formation of tetra- and pentahydroxychalcone 4'-O-glucosides. Those 4'-O-glucoside intermediates have been converted into their corresponding aurone 6-O-glucosides by aureusidin synthase that preferred the glucosylated chalcones over their aglycones. This enzyme has been shown to be localized in the cytoplasm [PMID 16832053]. Interestingly, the aureusidin synthase, a polyphenol oxidase (PPO) that catalyzes the conversion of the tetra- and pentahydroxychalcone to the corresponding aurones aureusidin and bracteatin, respectively has been located in the vacuole lumen [PMID 16367960] which is in contrast to all other plant PPO's which have been found associated with plastids. This finding is discussed as conformation for the enzymes molecular characteristics such as the low optimum pH for catalytic activity and the sugars attached to the molecule [PMID 16367960]. Taken together it has been proposed that the 4'-glucosylation of chalcones takes place in the cytoplasm. The chalcone 4'-glucosides are transported to the vacuole where the final conversion to the corresponding aurones is catalyzed. The competition between several pathways (anthocyanin, flavone and aurone biosynthesis) that must share the supply of chalcones has been demonstrated in transgenic Torenia hybrida plants containing both the chalcone 4'-glucosyltransferase and aureusidin synthase from Antirrhinum majus resulting in increased aurone production when anthocyanin formation was simultaneously downregulated by RNA interference [PMID 16832053].
